# 6-hydroxypseudooxynicotine dehydrogenase subunit alpha
KEGG ortholog K19185
Symbol: kdhA
EC: 1.5.99.14

Reactions catalysed
  6-Hydroxypseudooxynicotine + Acceptor + H2O <=> 2,6-Dihydroxypseudooxynicotine + Reduced acceptor (R07514)

Pathways
  Nicotinate and nicotinamide metabolism (map00760)
  Metabolic pathways (map01100)
  Microbial metabolism in diverse environments (map01120)

Modules
  Nicotine degradation, pyridine pathway, nicotine => 2,6-dihydroxypyridine/succinate semialdehyde (M00810)

Functional classification
  Enzymes > 1. Oxidoreductases > 1.5  Acting on the CH-NH group of donors > 1.5.99  With unknown physiological acceptors > 1.5.99.14  6-hydroxypseudooxynicotine dehydrogenase

Cross-references
  GO: 0034909

References
  Schenk S et al. Gene structures and properties of enzymes of the plasmid-encoded nicotine catabolism of Arthrobacter nicotinovorans. J Mol Biol 284:1323-39 (1998) PMID:9878353
